Loss of MECP2 binding ability to the NCoR/SMRT complex

Organism: Homo sapiens
Source: Reactome R-HSA-9022537

Missense mutations in the transcriptional repression domain of methyl-CpG-binding protein 2 (MECP2) can negatively affect binding of MECP2 to the nuclear receptor co-repressor (NCoR/SMRT) complex (Lyst et al. 2013, Ebert et al. 2013).
Evidence (PubMed): 23770587, 23770565

Parent pathway: Loss of function of MECP2 in Rett syndrome

Steps:

Step 1: MECP2 mutants P302R,K304E,K305R,R306C,(R306H) do not bind NCoR/SMRT complex
Failed reaction: it does not take place, and no products form. Normal inputs: MECP2 mutants P302R,K304E,K305R,R306C,(R306H) + NCoR/SMRT complex
Takes place in: nucleoplasm
Missense mutations in the transcriptional repression domain of methyl-CpG-binding protein 2 (MECP2) abolish the binding ability of MECP2 to the nuclear receptor co-repressor (NCoR/SMRT) complex. Functionally tested Rett syndrome MECP2 mutants that are unable to bind to the NCoR/SMRT complex include MECP2 P302R, MECP2 K304E, MECP2 K305R and MECP2 R306C. The MECP2 R306H mutant has not been experimentally characterized but is a candidate member of this set of MET mutants, based on sequence similarity (Lyst et al. 2013, Ebert et al. 2013).
Where:
  MECP2 mutants P302R,K304E,K305R,R306C,(R306H) = any of MECP2 K304E, MECP2 K305R, MECP2 P304R, MECP2 R306C, MECP2 R306H
  MECP2 K304E = any of MECP2_e2 K304E, MeCP2_e1 K316E
  MECP2 K305R = any of MECP2_e2 K305R, MeCP2_e1 K317R
  MECP2 P304R = any of MECP2_e2 P302R, MeCP2_e1 P314R
  MECP2 R306C = any of MECP2_e2 R306C, MeCP2_e1 R318C
  MECP2 R306H = any of MECP2_e2 R306H, MeCP2_e1 R318H
  NCoR/SMRT complex = any of NCOR1 complex, SMRT complex
  NCOR1 complex = complex of 2 HDAC3, TBL1 tetramer, TBL1R tetramer, 2 NCOR1:GPS2
  TBL1 tetramer, TBL1R tetramer = any of TBL1 tetramer, TBL1R tetramer
  TBL1 tetramer = complex of 2 TBL1 dimer
  TBL1 dimer = complex of 2 TBL1X
  TBL1R tetramer = complex of 2 TBL1R dimer
  TBL1R dimer = complex of 2 TBL1XR1
  NCOR1:GPS2 = complex of NCOR1, GPS2
  SMRT complex = complex of 2 SMRT:GPS2, 2 HDAC3, TBL1 tetramer, TBL1R tetramer
  SMRT:GPS2 = complex of GPS2, NCOR2
Evidence (PubMed): 23770587, 23770565

Genes (7): GPS2, HDAC3, MECP2, NCOR1, NCOR2, TBL1X, TBL1XR1